A drug

[Properties]
  Formula: C8812H13568N2370O2812S62
  Exact mass: 199565.4238
  Mol weight: 199688.36
  Type: Peptide Multispecific antibody
  Sequence: (Heavy chain) EVQLVESGGG LVQPGGSLRL SCAASGFDFT AYAMHWVRQA PGKGLEWVAS IYPSGGYTAY ADSVKGRFTI SADTSKNTAY LQMNSLRAED TAVYYCARRS YYFALDYWGQ GTLVTVSSGG GGSDIQMTQS PSSLSASVGD RVTITCRASQ SVSSAVAWYQ QKPGKAPKLL IYSASSLYSG VPSRFSGSRS GTDFTLTISS LQPEDFATYY CQQYWAYYSP ITFGQGTKVE IKGGGGSGGG GSEPKSSDKT HTCPPCPAPE AAGGPSVFLF PPKPKDTLMI SRTPEVTCVV VDVSHEDPEV KFNWYVDGVE VHNAKTKPRE EQYNSTYRVV SVLTVLHQDW LNGKEYKCKV SNKALPASIE KTISKAKGQP REPMVFDLPP SREEMTKNQV SLWCMVKGFY PSDIAVEWES NGQPENNYKT TPPVLDSDGS FFLYSKLTVD KSRWQQGNVF SCSVMHEALH NHYTQKSLSL SPGKGGGSGG GSGGGSGGGS GSTGEVQLVE SGGGLVQPGG SLRLSCAASG FTLSSYSMHW VRQAPGKGLE WVAYISSYDS ITDYADSVKG RFTISADTSK NTAYLQMNSL RAEDTAVYYC ARPAVGHMAF DYWGQGTLVT VSSASTKGPS VFPLAPSSKS TSGGTAALGC LVKDYFPEPV TVSWNSGALT SGVHTFPAVL QSSGLYSLSS VVTVPSSSLG TQTYICNVNH KPSNTKVDKK VEPKSCDKTH T (heavy chain) EVQLVESGGG LVQPGGSLRL SCAASGFDFS SSSIHWVRQA PGKGLEWVAS ISSSYGYTYY ADSVKGRFTI SADTSKNTAY LQMNSLRAED TAVYYCARSW AMDYWGQGTL VTVSSGGGGS DIQMTQSPSS LSASVGDRVT ITCRASQSVS SAVAWYQQKP GKAPKLLIYS ASDLYSGVPS RFSGSRSGTD FTLTISSLQP EDFATYYCQQ YAGAGLITFG QGTKVEIKGG GGSGGGGSEP KSSDKTHTCP PCPAPEAAGG PSVFLFPPKP KDTLMISRTP EVTCVVVDVS HEDPEVKFNW YVDGVEVHNA KTKPREEQYN STYRVVSVLT VLHQDWLNGK EYKCKVSNKA LPASIEKTIS KAKGQPREPQ VYTLPPIREL MTSNQVSLSC AVKGFYPSDI AVEWESNGQP ENNYKTTPPV LDSDGSFFLV SKLTVDKSRW QQGNVFSCSV MHEALHNHYT QKSLSLSPGK GGGSGGGSGG GSGGGSGSTG EVQLVESGGG LVQPGGSLRL SCAASGFTLS SYSMHWVRQA PGKGLEWVAY ISSYDSITDY ADSVKGRFTI SADTSKNTAY LQMNSLRAED TAVYYCARPA VGHMAFDYWG QGTLVTVSSA STKGPSVFPL APSSKSTSGG TAALGCLVKD YFPEPVTVSW NSGALTSGVH TFPAVLQSSG LYSLSSVVTV PSSSLGTQTY ICNVNHKPSN TKVDKKVEPK SCDKTHT (Light chain) DIQMTQSPSS LSASVGDRVT ITCRASQSVS SAVAWYQQKP GKAPKLLIYS ASSLYSGVPS RFSGSRSGTD FTLTISSLQP EDFATYYCQQ WYNAPITFGQ GTKVEIKRTV AAPSVFIFPP SDEQLKSGTA SVVCLLNNFY PREAKVQWKV DNALQSGNSQ ESVTEQDSKD STYSLSSTLT LSKADYEKHK VYACEVTHQG LSSPVTKSFN RGEC (Disulfide bridge: H22-H96, H146-H211, H2534-h249, H256-h252, H288-H348, H394-H452, H516-H590, H640-H696, H716-L214, h22-h96, h143-h208, h284-h344, h390-h448, h51-h586, h636-h692, h712-L'214, L23-L88, L134-L194, L'23-L'88, L'134-L'194)

[Efficacy]
  Retinal disease treatment

[Targets]
  LRP5
  SFRP4

[Pathways of the targets]
  mTOR signaling pathway (hsa04150)
  Wnt signaling pathway (hsa04310)
  Parathyroid hormone synthesis, secretion and action (hsa04928)
  Pathways of neurodegeneration - multiple diseases (hsa05022)

Name of this drug: Remigromig (USAN)
KEGG drug D13162

[Classification]
  Target-based classification of drugs > Not elsewhere classified > Environmental information processing > Wnt signaling > SFRP4

[Comment]
  Treatment of retinal diseases, including diabetic macular edema and neovascular age related macular degeneration

[Cross-references]
  CAS: 3059389-31-7
  PubChem: 518520882
